Curated chemical-gene interactions, Comparative Toxicogenomics Database
Organism: Canis lupus familiaris

Interactions in context:
- KNG1 protein modified form results in increased chemical synthesis of the compound (PMID 17644579)

Compound: Nitrites (MeSH D009573)
